N-terminal-L-alanine-sulfenate (cpd36376) in ModelSEED biochemistry

formula C3H7NO2RS, charge 1; SMILES *C(=O)[C@@H]([NH3+])CSO

Synonyms: an N-terminal 3-sulfeno-L-alanyl-[protein]

MetaCyc N-terminal-L-alanine-sulfenate

Formed in:
- H2O2 + N-terminal-L-cysteine <=> H2O + N-terminal-L-alanine-sulfenate (rxn45099)
Consumed in:
- H2O2 + N-terminal-L-alanine-sulfenate <=> H2O + H+ + N-terminal-L-cysteine-sulfinate (rxn46687)